The Rhabdoviridae Putative Viroporin, U5 (RV-U5) Family (TC 1.A.100)

Transporter Classification Database family. Class 1: Channels/Pores; subclass 1.A: α-Type Channels. Superfamily: Phospholemman/SIMP/Viroporin (PSV) Superfamily.

Viruses belonging to the family Rhabdoviridae infect a variety of different hosts including insects, vertebrates and plants. There are over 200 rhabdoviruses isolated around the world. The complete genome sequence and predicted transcription strategy of Wongabel virus (WONV), a rhabdovirus isolated from biting midges (Culicoides austropalpalis) is available. The 13,196 nucleotide genome encodes five typical rhabdovirus genes N, P, M, G and L, plus three genes located between the P and M genes (U1, U2, U3) and two overlapping the N and G genes (U4, U5). The U5 gene product has characteristics typical of viroporins with structural similarities with the alpha-1 protein (putative viroporin) of viruses in the genus Ephemerovirus, and similarity with the avian-associated Flanders virus has been noted (Gubala et al. 2008). Viroporins are viral ion channel proteins usually with 50-120 amino acids. They play important roles in regulating virus replication, including virus entry, assembly and release. They may also modulate the electrochemical balance in subcellular compartments of the host cells. Wang et al. 2011 summarized advances concerning viroporins, including PBCV-1 KcV, influenza M2, HIV-1 Vpu, HCV p7, picornavirus 2B, and the coronavirus E and 3a viroporins with emphasis on their functions and mechanisms.